Organism: Granulibacter bethesdensis (strain ATCC BAA-1260 / CGDNIH1)

Sub-pathway: heme O from protoheme
Step 1 of 1: Protoheme IX farnesyltransferase, gene ctaB (GbCGDNIH1_2257), UniProt Q0BPU7, EC 2.5.1.141
  heme b + (2E,6E)-farnesyl diphosphate + H2O = Fe(II)-heme o + diphosphate [RHEA:28070]
  Location: Cell inner membrane; Multi-pass membrane protein
  Function: Converts heme B (protoheme IX) to heme O by substitution of the vinyl group on carbon 2 of heme B porphyrin ring with a hydroxyethyl farnesyl side group.
  Evidence for the pathway: by sequence model

Pathway: heme O biosynthesis (porphyrin-containing compound metabolism) in Granulibacter bethesdensis (strain ATCC BAA-1260 / CGDNIH1).
